Reaction: ATP:oxaloacetate carboxy-lyase (transphosphorylating;phosphoenolpyruvate-forming)
KEGG reaction R00341

[Equation]
ATP + Oxaloacetate <=> ADP + Phosphoenolpyruvate + CO2

[Compounds]
- ATP (C00002, C10H16N5O13P3)
- ADP (C00008, C10H15N5O10P2)
- CO2 (C00011, CO2)
- Oxaloacetate (C00036, C4H4O5)
- Phosphoenolpyruvate (C00074, C3H5O6P)

[Substrate-product pairs]
- ATP / ADP (RC00002)
- Oxaloacetate / Phosphoenolpyruvate (RC02741)

[Pathways]
- Glycolysis / Gluconeogenesis (map00010)
- Citrate cycle (TCA cycle) (map00020)
- Pyruvate metabolism (map00620)
- Carbon fixation by Calvin cycle (map00710)
- Metabolic pathways (map01100)
- Biosynthesis of secondary metabolites (map01110)
- Microbial metabolism in diverse environments (map01120)
- Carbon metabolism (map01200)

[Modules]
- Gluconeogenesis, oxaloacetate => fructose-6P (M00003)
- C4-dicarboxylic acid cycle, phosphoenolpyruvate carboxykinase type (M00170)

[Enzymes]
- phosphoenolpyruvate carboxykinase (ATP) (EC 4.1.1.49)

[Orthologs]
- phosphoenolpyruvate carboxykinase (ATP) (pckA, K01610): budding yeast PCK1; Arabidopsis PCK1, PCK2; E. coli pck

[Cross-references]
- RHEA: 18620
